Organism: Plasmodium falciparum 3D7
Source: Malaria Parasite Metabolic Pathways (MPMP)

Proteins in the map:
- Capping enzyme (EC 2.7.7.50): PF3D7_1414600 (mRNA-capping enzyme subunit alpha)
- INTS11: PF3D7_0318600 (cleavage and polyadenylation specificity factor, putative)
- INTS9: PF3D7_1438500 (cleavage and polyadenylation specificity factor subunit 3, putative)
- LEC: PF3D7_0715600 (GTP-binding translation elongation factor tu family protein, putative)
- Pol II (EC 2.7.7.6): PF3D7_0110400 (DNA-directed RNA polymerase II subunit RPB9, putative); PF3D7_0205500 (DNA-directed RNA polymerase II 16 kDa subunit, putative); PF3D7_0215700 (DNA-directed RNA polymerase II subunit RPB2); PF3D7_0318200 (DNA-directed RNA polymerase II subunit RPB1); PF3D7_0708100 (DNA-directed RNA polymerases I, II, and III subunit RPABC5, putative); PF3D7_0923000 (DNA-directed RNA polymerase II subunit RPB3); PF3D7_1027400 (DNA-directed RNA polymerase II subunit RPB7, putative); PF3D7_1213700 (DNA-directed RNA polymerases I, II, and III subunit RPABC3, putative); PF3D7_1304900 (DNA-directed RNA polymerase II subunit RPB11, putative); PF3D7_1364800 (DNA-directed RNA polymerases I, II, and III subunit RPABC1, putative)
- Pol II shs2 domain-containing protein, putative (EC 2.7.7.6): PF3D7_0208700 (shs2 domain-containing protein, putative)
- P-TEFb: PF3D7_0714500 (transcription elongation factor s-II, putative)
- SNAPc: PF3D7_1460800 (snRNA-activating protein complex subunit 3, putative)
- TFIIA: PF3D7_0716400 (transcription initiation factor IIA subunit 1, putative); PF3D7_1250700 (transcription initiation factor iia subunit 2, putative)
- TFIIB: PF3D7_0110800 (transcription initiation factor TFIIB, putative); PF3D7_1353500 (RNA polymerase II transcription factor B subunit 4, putative)
- TFIIE: PF3D7_0717300 (transcription initiation factor IIE subunit alpha, putative)
- TFIIF: PF3D7_0807000 (YEATS domain-containing protein, putative)

Pathway name: Transcription and processing of snRNAs

Category: Genetic Information Processing > Transcription - snRNP assembly
